A logical model


Species
- ECMicroenv: levels 0-1; fixed
- DNAdamage: levels 0-1; fixed
- Metastasis: levels 0-1. EMT is required  Anoikis should be avoided; also apoptosis  cell cycle inhibits metastasis: over expression of cell cycle genes is poor outcome: occurrence of metastasis PMID:15899795
- Migration: levels 0-1. - AKT2 induces beta integrins -> migration  PMID:12517798  - Inhibition of AKT2 compromises migration  PMID:23165443  -AKT1 inhibits migration through NFAT inhibition  PMID:17332325, 18281467  -AKT1 inhibits migration through palladin  PMID:20471940  -ERK stimulates migration through  cofilin  PMID:24217646  -miR200 inhibits migration through targeting fibronectin1  PMID:21501518  - Enhanced ERK activation is necessary for migration induced by Akt1 down- regulation  PMID:16365168
- Invasion: levels 0-1. - TGF-b induces MMP-2 and MMP-9 expresion but requires p38 MapK for this PMID:15492828, 22614218  - CTNNB1 induces transcription of MMPs see survival map  - Shown that p38 MapK induces MMP transcription (AP-1 binding sites in promoter) and TGFbeta is required PMID:24464212  - N-cadherin is required for TGFbeta induced invasion PMID:15331629
- EMT: levels 0-1. EMT=absence of epithelial markers and presence of mesenchymal markers:known as full EMT; single cell movement  PMID:21412939, 21740232, 17344479
- Apoptosis: levels 0-1. -p53 => anoikis PMID:23388179  -Akt1 =| anoikis PMID:15299029  -p63 =| anoikis via integrin beta4 PMID:16715076  -miR34 => apoptosis  (by inhibiting anti-apoptotic gene BCL2) PMID:21706478  -miR200 =| XIAP PMID:21993663  -ERK inhibits apoptosis through Bcl2, Bcl-XL and Mcl-1 PMID:23085856  -Zeb2 =| apoptosis PMID:19706487
- CellCycleArrest: levels 0-1. - miR34 inhibits cell cycle progression by inhibiting Cyclin D1 activity. PMID:22113133  -miR203 inhibits cell cycle by targeting CDK6 PMID:19843643  -miR200 -| CCNE2 PMID: 22183793  Only Akt1 is required for proliferation 16982699  Zeb2 =| CyclinD PMID:19706487  ERK activates proliferation  PMID:24217646  miR34 => cell cycle (E2F genes) PMID:21706478
- GF: levels 0-1
- TGFbeta: levels 0-1. - miR203 -| smad4: transcriptional component of the TGF-b pathway PMID: 19843643  - miR200 -|Smad2 and 3 PMID: 23492772,  - CTNNB1 -> Bambi -| TGF-b PMID:14660579)
- p21: levels 0-1. p63 => p21 Murray‑Zmijewski F, Lane DP, Bourdon JC. p53/p63/p73 isoforms: an orchestra of isoforms to harmonise cell differentiation and response to stress. Cell Death Differ 2006; 13(6):962‑972.  - TP53 => CellCycleArrest p53->Apoptosis by binding of several Bcl-2 family proteins leading to changed permeability of the mitochondrial membrane  p53->apotosis by binding to pro- anti-apoptotitc BCL-2 family thereby modulating their function towards initiation of apoptosis p53->Puma and NOXA->apoptosis transcriptionally  p53 induces expression of pro-apoptotic genes  with higher levels than p63/73.
- CDH1: levels 0-1. - AKT1 down-regulation repressed cdh1 expression  PMID:16365168  - Snai1 inhibits Cdh1 but requires Akt2 for it  PMID:22158034  -AKT2 -> Dab2 -| Cdh1  PMID:22796940  -AKT2 require Snai1 to inhibit Cdh1 PMID:22158034  - Synergistic effect of Zeb1 & Snai2 on repression CDH1 PMID:21593765  - Zeb1 and Zeb2 are required to collaborate with Snai2 to repress CDH1  PMID:21199805  - Twist1 and Snai1 cooperation to repress cdh1 MID:22332917  Initial rule:  !((Twist1 & Snai2) | (Zeb1 & Snai2 & Zeb2) | Snai1) & !(AKT2 & Snai1)
- CDH2: levels 0-1. - Twist activates transcription of CDH2 PMID:22945800  - shSnai2 has no effect on CDH2 gene expression PMID:22332917  -AKT1 down-regulation enhanced cdh2 expression PMID:16365168
- VIM: levels 0-1. - AKT&->VIM by phosphorylating it, thereby blocking degradation PMID:21686283	  - CTNNB1->VIM PMID:12750294	  - ZEB2-> Vim transcriptionally PMID:17719575, 23143680  - Snai2 not involved for VIM expression PMID:21199805	  - Twist1 not involved for VIM expression PMID:22006115	  - Notch =| Vimentin shown in double mutant Notch1 up APC down mutant compared to APC down mutant 22863622  - AKT2 -> vim increasing its mRNA stability / increasing efficiency of RNA translation PMID:20109457, 16365168  - p38_MAPK inhibition increased expression of vimentin PMID:21098640
- TWIST1: levels 0-1. - NICD->Twist1  transcriptionally   PMID:22581828  - CTNNB1->Twist1   transcriptionally  PMID:20182623  - Snai1->Twist1  post-transcriptionally (increased protein stability) ? PMID:21317430  - AKT => Twist1 by phosphorylation and stabilization  PMID: 20400976
- SNAI1: levels 0-1. - NICD->Snai1  PMID:18427106  - Twist1->Snai1  PMID:21199805  - AKT->Snai1  transcriptional  PMID:22332917  - miR203-|Snai1  PMID:22514743  - miR34-| Snai1 PMID:22134354  - p53-|Snai1  via complex formation with mdm2  PMID:20385133  -CTNNB1 -> miR-30e -| Snai1 PMID:20372961, PMID:21633953
- SNAI2: levels 0-1. Snai2 alone cannot induce EMT  PMID: 21199805  - Twist1->Snai2  transcriptionally  PMID:21199805	  - b-catenin->Wnt pathway->Snai2  PMID:16179074	  - NICD->Snai2  transcriptionally  PMID:17984306, 18663143  - miR200-|Snai2  PMID:22370643	  - p53-|Snai2  via mdm2  PMID:19448627	  - miR203 -| Snai2 PMID:23354685
- ZEB1: levels 0-1. - Snai1 and Twist1 coorperate to activate transcription of Zeb1  PMID:21317430	  - Snai2 -> Zeb1  PMID:21593765, 21593765  - b-catenin->WNT_Act->Zeb1  PMID:22080605	  - miR200-|Zeb1	  PMID:22753312, 22514743  - NICD => Zeb1 PMID: 21463919
- ZEB2: levels 0-1. - Snai1 -> Zeb2  expression via alternative processing of its mRNA	  PMID:18347095	  - Twist1 & Snai2 cooperate to activate transcription of Zeb2  PMID:21199805	  - miR200 -| Zeb2  PMID:22514743,22753312  - miR203-|Zeb2  PMID:22514743, 21159887  - NICD => Zeb2 PMID: 21463919
- AKT1: levels 0-1. AKT seems to be needed for EMT  - NICD => AKT NICD activates AKT via inhibition of PTEN through HES1 expression  PMID:19609265  - CTNNB1 => AKT WNT-signaling leads to expression of HES1; HES1 inhibits PTEN transcription which inhibits AKT activation  PMID:21205878  b-catenin/TCF4 -complex->AKT1 gene expression  PMID:21720709  - TP53 =| AKT TP53 inhibits AKT through transcription of PTEN which inhibits AKT activation  PMID:18172008  miR34 =| Akt-P mir34 inhibits Akt activation PMID:22419847  TGFbeta => Akt1 through p38 MapK PMID:14576166  - Cdh2 can polymerise FGFR thereby activating the recept
- DKK1: levels 0-1. DKK1 is able to induce apoptosis through JNK (independently of WNT pathway) PMID: 17141200  CTNNB1 => DKK1 PMID:
- CTNNB1: levels 0-1. CTNNB1 stands for CTNNB1 nuclear in the model (thus activating transcription form)  - NICD->DKK-|WNT-signaling. PMID:17143565 DKK1 is methylated in colon cancer => need to be mutated (DKK1=0) when simulating colon cancer PMID: 21953410  - AKT =| CTNNB1 or AKT => CTNNB1 PMID: ??? Phosphorylation of β-Catenin in the cytosol by AKT Promotes β-Catenin Transcriptional Activity, Fang et al. PMID: 17287208 Akt1 phosphorylates  β-Catenin in the nucleus and this leads to export of  β-Catenin to the cytosol PMID:19158508  - CDH1-| WNT-signaling by forming complex with b-catenin  PMID:22007144, 20173740
- NICD: levels 0-1. NICD = Notch1  Not included: WNT_Act ->Notch2  PMID:21437251	 		 - p53-|PSEN->NICD p53 down-regulates PSEN which is required for cleavage of the intracellular domain of the Notch receptor (NICD)  PMID:19609265		p  - p63->Notch  Not included in the model. It has been described that p63 can induce Notch expression, however this has only been demonstrated in developing keratinocytes and in mature keratinocytes no observation of p63 inducing Notch has been seen  PMID:19609265	 		 - CTNNB1, p63 and p73->Jag->NICD only in neighbouring cells.  Not included in the model because this model represents a
- p63: levels 0-1. - Notch inhibits p63   PMID:19609265, 22041817, 22399351  - Akt inhibits p63 via mdm2  PMID:19609265, 21088494  - p53 inhibits p63 via mdm2  PMID:20399660 ,14707283  - miR203 =| p63  PMID:18311128, 18483491
- p53: levels 0-1. - NICD => TP53  Not included in the model because cell type dependent (keratinocytes: PMID...)  - p73 represses P53 transcription and/or by binding to p53 or by activation mdm2 expression PMID:21216303, 11245471  - Snai2 inhibits p53 expression  PMID:17344479	  - AKT1 inhibits p53 via MDM2 PMID:19609265	  - AKT2 inhibits p53 via MDMD2 PMID:19079138  -CTNNB1 => TP53 at protein level partially through inhibiting mdm2 PMID:10357817  and through p14ARF PMID:15111320  -NICD => myc => p14ARF=>p53 PMID: 22022427, 15838523  -mir34a =| sirt1 =| p53 PMID:21278451  - p38 => TP53 Activated p38 phosphoryla
- p73: levels 0-1. - p53 inhibit p73 expression  PMID:15254416	  - AKT1  inhibits p73 via mdm2  PMID:19609265,21093410  - Zeb1 -| p73 expression  PMID:15254416
- miR200: levels 0-1. - p53 activates transcription of miR200c  PMID:22332917  - p63 and p73 activate transcription of miR200 family  PMID:21917857  - Zeb1 and Zeb2 inhibit expression of miR200  PMID:22514743, 22753312  - Snai1 and Snai2 inhibit expression of miR200  PMID:22514743  -AKT2 inhibits miR200  PMID:19825827, 11866432
- miR203: levels 0-1. - p53 activates transcription of miR203 in keratinocytes  PMID:20702634  -Snai1 inhibits expression of miR203  PMID:21159887  - Zeb1 and Zeb2 inhibit expression of miR203  PMID:22514743
- miR34: levels 0-1. - miR34 is a p53 target gene  PMID:17554199, 22024162  - Snai1 and Zeb1 regulate miR34 expression  PMID:22134354	  - p63 represses miR34  PMID:20090763	  -p63 inhibits migration by inhibiting formation of lamellipodia PMID:23913939, 21760596  - p73 induces gene transcription miR34  PMID:22160706	  -AKT1 inhibits miR34 PMID:19825827  -AKT2 induces mir34 PMID:19825827
- AKT2: levels 0-1. - Twist induces AKT2 transcription PMID:17332325, 18281467  - knock down of Akt1 increases AKT2 PMID:19825827  - miR203 inhibits AKT2 PMID:21354697   - miR34 inhibits AKT2 PMID:23147995  - TGFbeta activates PI3K through association of its receptors with p85 subunit (PI3K) PMID:15657037  - Cdh2 can polymerise FGFR thereby activating the receptors leading to activation of AKT1 & AKT2 PMID:23975425  - P53 inhibits AKT2 through PTEN  - E-cadherin inhibits ligand binding to EGFR at high cell densities     PMID:18726070
- ERK: levels 0-1. - TGFbeta activates ERK PMID:22614218, 22880011  - Chd2 can activates ERK via FGFR polymerisation PMID:23975425  - AKT1 inhibits ERK signaling PMID:16365168, 16618711 Rommel et al., 1999; Zimmermann and Moelling, 1999  - NICD -> HES1 -| DUSP1/6 -| pERK PMID: 24509876
- SMAD: levels 0-1

Logical rules
- Metastasis: level 1 if Migration; otherwise 0
   inputs: Migration (activates)
- Migration: level 1 if VIM and AKT2 and ERK and not miR200 and not AKT1 and EMT and Invasion and not p63; otherwise 0
   inputs: ERK (activates), AKT1 (inhibits), VIM (activates), Invasion (activates), miR200 (inhibits), p63 (inhibits), EMT (activates), AKT2 (activates)
- Invasion: level 1 if (SMAD and CDH2) or CTNNB1; otherwise 0
   inputs: CDH2 (activates), CTNNB1 (activates), SMAD (activates)
- EMT: level 1 if CDH2 and not CDH1; otherwise 0
   inputs: CDH2 (activates), CDH1 (inhibits)
- Apoptosis: level 1 if (p53 or p63 or p73 or miR200 or miR34) and not ZEB2 and not AKT1 and not ERK; otherwise 0
   inputs: ERK (inhibits), AKT1 (inhibits), p73 (activates), miR200 (activates), p63 (activates), ZEB2 (inhibits), miR34 (activates), p53 (activates)
- CellCycleArrest: level 1 if (miR203 or miR200 or miR34 or ZEB2 or p21) and not AKT1; otherwise 0
   inputs: AKT1 (inhibits), p21 (activates), miR203 (activates), miR200 (activates), ZEB2 (activates), miR34 (activates)
- GF: level 1 if not CDH1 and (GF or CDH2); otherwise 0
   inputs: GF (activates), CDH2 (activates), CDH1 (inhibits)
- TGFbeta: level 1 if (ECMicroenv or NICD) and not CTNNB1; otherwise 0
   inputs: ECMicroenv (activates), NICD (activates), CTNNB1 (inhibits)
- p21: level 1 if ((SMAD and NICD) or p63 or p53 or p73 or AKT2) and not (AKT1 or ERK); otherwise 0
   inputs: ERK (inhibits), AKT1 (inhibits), NICD (activates), p73 (activates), p63 (activates), AKT2 (activates), p53 (activates), SMAD (activates)
- CDH1: level 1 if not TWIST1 and not SNAI2 and not ZEB1 and not ZEB2 and not SNAI1 and not AKT2; otherwise 0
   inputs: ZEB1 (inhibits), TWIST1 (inhibits), SNAI1 (inhibits), SNAI2 (inhibits), ZEB2 (inhibits), AKT2 (inhibits)
- CDH2: level 1 if TWIST1; otherwise 0
   inputs: TWIST1 (activates)
- VIM: level 1 if CTNNB1 or ZEB2; otherwise 0
   inputs: ZEB2 (activates), CTNNB1 (activates)
- TWIST1: level 1 if CTNNB1 or NICD or SNAI1; otherwise 0
   inputs: NICD (activates), SNAI1 (activates), CTNNB1 (activates)
- SNAI1: level 1 if (NICD or TWIST1) and not miR203 and not miR34 and not p53 and not CTNNB1; otherwise 0
   inputs: NICD (activates), TWIST1 (activates), miR203 (inhibits), miR34 (inhibits), p53 (inhibits), CTNNB1 (inhibits)
- SNAI2: level 1 if (TWIST1 or CTNNB1 or NICD) and not miR200 and not p53 and not miR203; otherwise 0
   inputs: NICD (activates), TWIST1 (activates), miR203 (inhibits), miR200 (inhibits), p53 (inhibits), CTNNB1 (activates)
- ZEB1: level 1 if ((TWIST1 and SNAI1) or CTNNB1 or SNAI2 or NICD) and not miR200; otherwise 0
   inputs: NICD (activates), TWIST1 (activates), SNAI1 (activates), miR200 (inhibits), SNAI2 (activates), CTNNB1 (activates)
- ZEB2: level 1 if (SNAI1 or (SNAI2 and TWIST1) or NICD) and not miR200 and not miR203; otherwise 0
   inputs: NICD (activates), TWIST1 (activates), miR203 (inhibits), SNAI1 (activates), miR200 (inhibits), SNAI2 (activates)
- AKT1: level 1 if CTNNB1 and (NICD or TGFbeta or GF or CDH2) and not p53 and not miR34 and not CDH1; otherwise 0
   inputs: NICD (activates), GF (activates), CDH2 (activates), CDH1 (inhibits), miR34 (inhibits), TGFbeta (activates), p53 (inhibits), CTNNB1 (activates)
- DKK1: level 1 if CTNNB1 or NICD; otherwise 0
   inputs: NICD (activates), CTNNB1 (activates)
- CTNNB1: level 1 if not DKK1 and not p53 and not AKT1 and not miR34 and not miR200 and not CDH1 and not CDH2 and not p63; otherwise 0
   inputs: AKT1 (inhibits), CDH2 (inhibits), miR200 (inhibits), CDH1 (inhibits), p63 (inhibits), DKK1 (inhibits), miR34 (inhibits), p53 (inhibits)
- NICD: level 1 if not p53 and not p63 and not p73 and not miR200 and not miR34 and ECMicroenv; otherwise 0
   inputs: ECMicroenv (activates), p73 (inhibits), miR200 (inhibits), p63 (inhibits), miR34 (inhibits), p53 (inhibits)
- p63: level 1 if DNAdamage and not NICD and not AKT1 and not AKT2 and not p53 and not miR203; otherwise 0
   inputs: AKT1 (inhibits), NICD (inhibits), miR203 (inhibits), DNAdamage (activates), AKT2 (inhibits), p53 (inhibits)
- p53: level 1 if (DNAdamage or CTNNB1 or NICD or miR34) and not SNAI2 and not p73 and not AKT1 and not AKT2; otherwise 0
   inputs: AKT1 (inhibits), NICD (activates), p73 (inhibits), DNAdamage (activates), SNAI2 (inhibits), miR34 (activates), AKT2 (inhibits), CTNNB1 (activates)
- p73: level 1 if DNAdamage and not p53 and not ZEB1 and not AKT1 and not AKT2; otherwise 0
   inputs: AKT1 (inhibits), ZEB1 (inhibits), DNAdamage (activates), AKT2 (inhibits), p53 (inhibits)
- miR200: level 1 if (p63 or p53 or p73) and not (AKT2 or SNAI1 or SNAI2 or ZEB1 or ZEB2); otherwise 0
   inputs: ZEB1 (inhibits), p73 (activates), SNAI1 (inhibits), SNAI2 (inhibits), p63 (activates), ZEB2 (inhibits), AKT2 (inhibits), p53 (activates)
- miR203: level 1 if p53 and not (SNAI1 or ZEB1 or ZEB2); otherwise 0
   inputs: ZEB1 (inhibits), SNAI1 (inhibits), ZEB2 (inhibits), p53 (activates)
- miR34: level 1 if not (SNAI1 or ZEB1 or ZEB2) and (p53 or p73) and AKT2 and not p63 and not AKT1; otherwise 0
   inputs: AKT1 (inhibits), ZEB1 (inhibits), p73 (activates), SNAI1 (inhibits), p63 (inhibits), ZEB2 (inhibits), AKT2 (activates), p53 (activates)
- AKT2: level 1 if TWIST1 and (TGFbeta or GF or CDH2 or NICD) and not (miR203 or miR34 or p53); otherwise 0
   inputs: NICD (activates), TWIST1 (activates), GF (activates), miR203 (inhibits), CDH2 (activates), miR34 (inhibits), TGFbeta (activates), p53 (inhibits)
- ERK: level 1 if (SMAD or CDH2 or GF or NICD) and not AKT1; otherwise 0
   inputs: AKT1 (inhibits), NICD (activates), GF (activates), CDH2 (activates), SMAD (activates)
- SMAD: level 1 if TGFbeta and not miR200 and not miR203; otherwise 0
   inputs: miR203 (inhibits), miR200 (inhibits), TGFbeta (activates)

This is This_is_the_one (GINsim logical model, repository sysbio-curie/Logical_modelling_pipeline).